MNXR122403: reaction in the MetaNetX namespace

Reaction: a reduced two electron carrier + dopamine quinone = 2-descarboxy-cyclo-dopa + Acceptor
Not balanced or not checked.
Compounds:
- a reduced two electron carrier (MNXM36; metacycM:Donor-H2), H4*, charge 0, SMILES [H][*]([H])([H])[H]
- dopamine quinone (MNXM5727; chebi:167191), C8H10NO2, charge 1, SMILES [NH3+]CCC1=CC(=O)C(=O)C=C1
- 2-descarboxy-cyclo-dopa (MNXM741778; metacycM:CPD-8853), C8H11NO2, charge 0, SMILES OC1C=C2CCNC2=CC1O
- Acceptor (MNXM8975; keggC:C00028)

The same reaction in each source database:
- MetaCyc RXN-8624: dopamine quinone + a reduced two electron carrier => 2-descarboxy-cyclo-dopa + an oxidized electron carrier + H+
